Pathway figure: KAP1‐KZNF pathway
Paper: KAP1 regulates endogenous retroviruses in adult human cells and contributes to innate immune control. Christopher HC Tie, et al. EMBO Rep. 2018 Oct;19(10):e45000. PMC6172469, F6
Candidate Homo sapiens genes, from OCR of the figure and alias matching: ELN, KIFAP3, MAVS, SETDB1

Caption: KAP1 regulates ERVs and ZNF genes in differentiated human cells including adult PBMCs and contributes to innate immune control. KAP1 and SETDB1 binding are detected at ERVs and ZNF genes in differentiated cells and overlap with the silent chromatin mark H3K9me3 as well as some cytosine methylation, which we detect at HERVK14C and SVAs. KAP1 inactivation reveals that the KAP1‐KZNF pathway is functionally intact and required in differentiated cells including PBMCs. KAP1 depletion leads to a decrease in H3K9me3 at retrotransposons and to reactivation of HERVs and SVAs. These retrotransposons or potentially other endogenous RNAs produce double‐stranded RNA structures, which activate a type I interferon response through MAVS signaling. KAP1 depletion is not sufficient for global ISG induction, suggesting it exerts partial redundancy at repressing ERVs with other epigenetic mechanisms in differentiated human cells.
